Caption: Interactions between central nervous system, peripheral ganglia, and the ICNS. Multiple interdependent feedback loops regulate regional cardiac mechanical and electrical function. At the level of the heart, sensory (blue) neurons provide input directly and indirectly through the ICNS, peripheral ganglia, and spinal cord, which are capable of engaging cardiocentric reflexes. Converging inputs result in activation of adrenergic or muscarinic receptors as well as receptors for peptide co-transmitters such as neuropeptide Y (not displayed). Preganglionic sympathetic and parasympathetic efferent fibers project (red, dashed) to the ICNS, including to LCNs, and postganglionic sympathetic fibers (red, solid) also directly to the myocardium. The ICNS acts as the final common pathway for cardiac control, though interactions occur at all levels. Input from chemoreceptors, baroreceptors, as well as neurohormonal factors such as angiotensin II and circulating epinephrine (not displayed), also modulate cardiac function. Ang I, angiotensin I. Ang II, angiotensin II. LCN, local circuit neuron. Adapted from with permission.
Paper: Autonomic Modulation for Cardiovascular Disease. Joseph Hadaya, et al. Front Physiol. 2020;11:617459. PMC7783451, F2
Pathway figure: Interactions between central nervous system, peripheral ganglia, and the ICNS
